SynGO synapse annotation of Crk
Organism: Mus musculus
Type: Gene Ontology causal activity model
Rationale: Crk-L is a postsynaptic protein which plays a crucial role in NMJ synapse formation concomitantly with CrkI/II, by directly interacting with Dok-7. Knockdown of both CrkI/II and Crk-L was necessary to induce a significant effect in postsynaptic AChR cluster formation, an effect that was partially rescued by overexpression of CrkL (Hallock et al., 2015). Transgenic mice lacking CrkL and CrkI/II in myotubes show neonatal lethality and study of their embryonic neuromuscular synapses reveal a lower number of synapses which resulted in a low level of innervated myofibers, decreased synaptic size and decreased number of synaptic AChRs. Moreover, motor axons grow beyond AChR cluster. Overall, CrkL has a crucial role in neuromuscular pre- and postsynaptic differentiation and its absence can be compensated by CrkI/II.. Experimental description: Mice carrying floxed alleles of Crk and Crk-L have been described previously (Park et al. 2006; Park and Curran 2008). Mice that carry a myf5cre allele, which confers Cre recombinase expression in myoblasts and myotubes, have been described previously (Tallquist et al. 2000).

Annotated activities:
1. activity of Crk [confocal microscopy, knockout: PMID 21041412]
   part of: postsynaptic specialization assembly (occurs in neuromuscular junction) [PMID 21041412]

Gene products: Crk